Thiamine diphosphate biosynthesis in Psychrobacter sp. (strain PRwf-1)

Class: Cofactor biosynthesis

Sub-pathway: 4-methyl-5-(2-phosphoethyl)-thiazole from 5-(2-hydroxyethyl)-4-methylthiazole
Step 1 of 1: Hydroxyethylthiazole kinase, gene thiM (PsycPRwf_0830), UniProt A5WDP1, EC 2.7.1.50
  5-(2-hydroxyethyl)-4-methylthiazole + ATP = 4-methyl-5-(2-phosphooxyethyl)-thiazole + ADP + H(+) [RHEA:24212]
  Cofactors: Mg(2+)
  Function: Catalyzes the phosphorylation of the hydroxyl group of 4-methyl-5-beta-hydroxyethylthiazole (THZ).
  Evidence for the pathway: by sequence model

Sub-pathway: thiamine phosphate from 4-amino-2-methyl-5-diphosphomethylpyrimidine and 4-methyl-5-(2-phosphoethyl)-thiazole
Step 1 of 1: Thiamine-phosphate synthase, gene thiE (PsycPRwf_0829), UniProt A5WDP0, EC 2.5.1.3
  2-[(2R,5Z)-2-carboxy-4-methylthiazol-5(2H)-ylidene]ethyl phosphate + 4-amino-2-methyl-5-(diphosphooxymethyl)pyrimidine + 2 H(+) = thiamine phosphate + CO2 + diphosphate [RHEA:47844]
  2-(2-carboxy-4-methylthiazol-5-yl)ethyl phosphate + 4-amino-2-methyl-5-(diphosphooxymethyl)pyrimidine + 2 H(+) = thiamine phosphate + CO2 + diphosphate [RHEA:47848]
  4-methyl-5-(2-phosphooxyethyl)-thiazole + 4-amino-2-methyl-5-(diphosphooxymethyl)pyrimidine + H(+) = thiamine phosphate + diphosphate [RHEA:22328]
  Cofactors: Mg(2+)
  Evidence for the pathway: by sequence model
